RBMX2: pathway-derived functional interactions
Reactome functional interaction network. Organism: Homo sapiens.

- RBMX2 acts on [catalysis, same complex, shared input] AQR, BCAS2, BUD31, CCDC12, CDC5L, CRNKL1, CTNNBL1, CWC15, CWC22, CWC27, DHX16, EIF4A3, GPKOW, HSPA8, ISY1, PLRG1, PPIE, PPIL1, PPIL2, PPIL3, PRCC, PRPF19, RBM22, RNF113A, SNW1, XAB2, ZNF830.
- RBMX2 acts on [catalysis, shared input] CASC3, CWC25, DHX35, DHX38, GPATCH1, MAGOH, MAGOHB, NSRP1, PPIG, PPIL4, PPWD1, RBM8A, SYF2, UPF3B, WDR70, YJU2.
- RBMX2 acts on and is acted on by [catalysis, same complex, shared input] PQBP1, WBP11.
- RBMX2 is acted on by [catalysis, same complex, shared input] ALYREF, CDC40, CHERP, DDX23, DDX39B, DDX42, DDX46, DDX5, DHX15, DHX9, EFTUD2, FUS, GTF2F1, GTF2F2, HNRNPA1, HNRNPA2B1, HNRNPA3, HNRNPC, HNRNPD, HNRNPF, HNRNPH1, HNRNPH2, HNRNPK, HNRNPL, HNRNPM, HNRNPR, HNRNPU, IK, MTREX, NCBP1, NCBP2, PCBP1, PCBP2, PHF5A, POLR2A, POLR2B, POLR2C, POLR2D, POLR2E, POLR2F, POLR2G, POLR2H, POLR2I, POLR2J, POLR2K, POLR2L, PRPF6, PRPF8, PTBP1, PUF60, RBM10, RBM17, RBMX, SF3A1, SF3A2, SF3A3, SF3B1, SF3B2, SF3B3, SF3B4, SF3B5, SF3B6, SMNDC1, SMU1, SNRNP200, SNRNP40, SNRPA1, SNRPB, SNRPB2, SNRPD1, SNRPD2, SNRPD3, SNRPE, SNRPF, SNRPG, SNRPN, SRRM1, SRRM2, SRRT, SRSF1, SRSF10, SRSF11, SRSF12, SRSF2, SRSF3, SRSF4, SRSF5, SRSF6, SRSF7, SRSF8, SRSF9, TCERG1, TRA2B, TXNL4A, U2AF1, U2AF1L4, U2AF2, U2SURP, YBX1.
- RBMX2 is acted on by [catalysis, shared input] LSM2, LSM3, LSM4, LSM5, LSM6, LSM7, LSM8, PPIH, PRP4K, PRPF3, PRPF31, PRPF4, PRPF40A, RBM25, RBM39, RBM42, RBM5, SART1, SNRNP27, SNRNP70, SNRPA, SNRPC, SNU13, USP39.
- RBMX2 is functionally linked, without direction, to [same complex, shared input] ACIN1, MFAP1, PNN, PRPF38A, RNPS1, SAP18, UBL5, WBP4, ZMAT2.
- RBMX2 is functionally linked, without direction, to [same complex] BUD13, SNIP1.